Pathway figure: Neutrophils in periodontal inflammation
Paper: Neutrophils in periodontal inflammation. David A Scott, et al. Front Oral Biol. ;15:56-83. PMC3335266, F7
Automatic matches of the figure's words to Homo sapiens gene names (unchecked): IL1B, CXCL8, FGFR3, TNF

Caption: The α7 acetylcholine receptor-initiated anti-inflammatory pathway can be stimulated by various stimuli. The endogenous innate cell α7nAChR ligand is acetylcholine that is produced by the vagus system in response to infection or other tissue insult (–). The function of acetylcholine release is to limit an overly exuberant cytokine response to infection. Many therapeutic agents are under development that attempt to take advantage of this suppressive pathway (). Eventually, such drugs may prove efficacious in the treatment of multiple inflammatory diseases and conditions, including septic shock, pancreatitis and inflammatory bowel diseases, as well as periodontitis (–). Cigarette smoke contains large amounts of a potent, exogenous α7nAChR agonist, nicotine (–) (). The primary stable metabolite of nicotine, cotinine, is also an efficient α7nAChR agonist (). The consequences of α7nAChR engagement by acetylcholine, pharmaceutical agents or nicotine/cotinine is a suppression of the inflammatory response (, , –). When triggered at the appropriate time, α7nAChR engagement would normally be beneficial. In the case of nicotine, it has been shown that α7nAChR engagement also results in the suppression of the oxidative burst (, ), a critical bacterial killing mechanism in phagocytic innate cells. Furthermore, nicotine-α7nAChR interactions may also stimulate the rapid release of matrix metalloproteinases and other proteolytic enzymes () () () from innate cells. Therefore, chronic, inappropriate nicotinic stimulation of innate α7nAChRs in smokers may increase susceptibility to infection with periodontal pathogens by supressing the inflammatory response and phagocytic killing required to fight infection. Additionally, increased protease release from nicotine-exposed innate cells may promote protease-protease inhibitor imbalances that contribute to the tissue remodelling apparent in periodontal diseases ().Figure reproduced and text adapted from ().
